Pathway figure: Pathways involved in GSIS
Paper: A kinetic core model of the glucose-stimulated insulin secretion network of pancreatic β cells. Nan Jiang, et al. Mamm Genome. 2007 Jul;18(6-7):508-520. PMC1998884, F1
Automatic matches of the figure's words to Homo sapiens gene names (unchecked): PGP, MAL, PDC, PC, CIC, CS, HLA-DRB1

Caption: Pathways involved in GSIS. A Diagrammatic representation of processes linking glucose uptake to insulin secretion in pancreatic β cells. The diagram represents processes taking place in the presence of extracellular glucose. Glucose is imported into the β cell and undergoes glycolysis. The primary product of glycolysis is pyruvate, which is imported into mitochondria. Malate, an intermediate product of glycolysis and NADH, also a product of this pathway, may also be imported into mitochondria via the NADH shuttles. Malate is converted to fumarate, which is also a product of the TCA cycle fed by pyruvate and is a substrate of the respiratory chain, whose end product is ATP. Imported NADH can also feed into the respiratory chain. Pyruvate may also be recycled from the mitochondrial matrix to the cytoplasm via the pyruvate cycling pathway. ATP interacts with the KATP channel to block it, resulting in an increase in intracellular K+ and depolarization of the cell membrane. This in turn leads to activation of the voltage-gated Ca2+ channel, influx of Ca2+, and activation of insulin granule exocytosis. B Overview of the kinetic network modeled. Reactions are represented as arrows (which may be uni- or bidirectional) and labeled v1 to v44. Metabolites, which are transformed by the reactions, are labeled according to their cellular location: metabolites in the cytoplasm and intermembrane space are labeled in blue, and metabolites in the mitochondrial matrix are labeled in black. Enzymes catalyzing reactions are labeled in brown. Abbreviations are as in Table
